Kir4.1-dystrophin complex
Mus musculus, CORUM

The dystrophin isoform has been described as Dp71.

Functions: cation transmembrane transporter activity; cation transport; ion channel activity; plasma membrane
Cell line: whole brain lysate
Purification: coimmunoprecipitation; cross-linking studies
Reference: PMID 15102837

Subunits (2):
- Dmd (dystrophin, muscular dystrophy): Dystrophin
- Kcnj10 (potassium inwardly-rectifying channel, subfamily J, member 10): ATP-sensitive inward rectifier potassium channel 10
